One subsystem of Corynebacterium tuberculostearicum strain DSM 44922 (BioModels MODEL2407310001), a genome-scale metabolic model of Corynebacterium tuberculostearicum: 2 reactions and 3 genes.
The model assigns no subsystems; reactions are grouped by the KEGG pathway of their KEGG reaction, so a group may be only a fragment of its pathway.

- H+ + 2 Pyruvate → (S)-2-Acetolactate + CO2 in the cytosol. Acetolactate synthase (EC 2.2.1.6), encoded by WP_179386415.1 or (WP_179386414.1 and WP_179386415.1). Rhea 25249, 25250; KEGG R00226; MetaNetX MNXR95271.
- (S)-2-Acetolactate + H+ → R Acetoin + CO2 in the cytosol. Acetolactate decarboxylase (EC 4.1.1.5), encoded by WP_179387466.1. Rhea 21580, 21581; KEGG R02948; MetaNetX MNXR95270.

Subsystem: C5-Branched dibasic acid metabolism